MNXR172140: alcohol dehydrogenase (nicotinoprotein)

Reaction: 4-(hydroxylamino)-N,N-dimethylaniline + vanillin = N,N-dimethyl-4-nitrosoaniline + 4-hydroxy-3-methoxy-benzenemethanol
Mass and charge balanced.
EC numbers: 1.1.99.36 (alcohol dehydrogenase (nicotinoprotein))

The same reaction in each source database:
- SABIO-RK 14250: 4-Hydroxy-3-methoxy-benzenemethanol + N,N-Dimethyl-4-nitrosoaniline = 4-Hydroxy-3-methoxy-benzaldehyde + 4-(Hydroxylamino)-N,N-dimethylaniline
